EC 4.2.1.B27: 2-nitro-1-(4-nitrophenyl)ethanol synthase (BRENDA)
Class: Lyases > Carbon-oxygen lyases > Hydro-lyases
Synonyms: STK_07790

Protein:
- ST0779 (Q973W9) (acylaminoacyl-peptidase, EC 3.4.19.1, additionally catalyzes nitroaldol (Henry) reaction); Sulfurisphaera tokodaii, Sulfurisphaera tokodaii DSM 16993 [Yu 2016]

Substrates and products:
- 2-nitrobenzaldehyde + nitromethane -> 2-nitro-1-(2-nitrophenyl)ethanol (product: 90% yield, 93% enantiomeric excess); Sulfurisphaera tokodaii, Sulfurisphaera tokodaii DSM 16993 [Yu 2016]
- 3-nitrobenzaldehyde + nitromethane -> 2-nitro-1-(3-nitrophenyl)ethanol (product: 89% yield, 99% enantiomeric excess); Sulfurisphaera tokodaii, Sulfurisphaera tokodaii DSM 16993 [Yu 2016]
- 4-cyanobenzaldehyde + nitromethane -> 2-nitro-1-(4-cyanophenyl)ethanol (product: 92% yield, 99% enantiomeric excess); Sulfurisphaera tokodaii, Sulfurisphaera tokodaii DSM 16993 [Yu 2016]
- 4-nitrobenzaldehyde + nitromethane -> 2-nitro-1-(4-nitrophenyl)ethanol (product: 92% yield, 93% enantiomeric excess); Sulfurisphaera tokodaii, Sulfurisphaera tokodaii DSM 16993 [Yu 2016]

KM:
- 0.62 mM for 4-nitrobenzaldehyde (40°C, pH not specified in the publication); Sulfurisphaera tokodaii [Yu 2016]
- 0.72 mM for 4-nitrobenzaldehyde (30°C, pH not specified in the publication); Sulfurisphaera tokodaii [Yu 2016]

kcat:
- 0.35 s-1 for 4-nitrobenzaldehyde (30°C, pH not specified in the publication); Sulfurisphaera tokodaii [Yu 2016]
- 0.45 s-1 for 4-nitrobenzaldehyde (40°C, pH not specified in the publication); Sulfurisphaera tokodaii [Yu 2016]

kcat/KM:
- 0.485 mM-1 s-1 for 4-nitrobenzaldehyde (30°C, pH not specified in the publication); Sulfurisphaera tokodaii [Yu 2016]
- 0.731 mM-1 s-1 for 4-nitrobenzaldehyde (40°C, pH not specified in the publication); Sulfurisphaera tokodaii [Yu 2016]

Temperature optimum:
- 40 °C (assay at); Sulfurisphaera tokodaii [Yu 2016]

Organic solvents:
- reactions performed in n-propanol, dimethylsulfoxide and N,N-dimethyl formamide only give traces of products. There is no evident correlation between solvent polarity and catlytic efficiency; Sulfurisphaera tokodaii [Yu 2016]
- tert-butyl methyl ether (and tetrahydrofuran, give the highest product yields); Sulfurisphaera tokodaii [Yu 2016]
- tetrahydrofuran (and tert-butyl methyl ether, give the highest product yields); Sulfurisphaera tokodaii [Yu 2016]

Names used:
- STK_07790; Sulfurisphaera tokodaii [Yu 2016]

References:
[Yu 2016] Yu, X.; Pérez, B.; Zhang, Z.; Gao, R.; Guo, Z. Mining catalytic promiscuity from thermophilic archaea: an acyl-peptide releasing enzyme from Sulfolobus tokodaii (ST0779) for nitroaldol reactions (2016), Green Chem., 18, 2753-2761.